RHEA:16245: 1-alkenylglycerophosphoethanolamine O-acyltransferase

Enzyme classification: EC 2.3.1.121, 1-alkenylglycerophosphoethanolamine O-acyltransferase
Equation: a 1-O-(1Z-alkenyl)-sn-glycero-3-phosphoethanolamine + an acyl-CoA = a 1-O-(1Z-alkenyl)-2-acyl-sn-glycero-3-phosphoethanolamine + CoA
Left side:
- a 1-O-(1Z-alkenyl)-sn-glycero-3-phosphoethanolamine [1-(Z)-alk-1-enyl-sn-glycero-3-phosphoethanolamine zwitterion]: CHEBI:77288; formula C7H15NO6PR, charge 0; SMILES */C=C\OC[C@@H](O)COP(=O)([O-])OCC[NH3+]
- an acyl-CoA [acyl-CoA(4−)]: CHEBI:58342; formula C22H31N7O17P3SR, charge -4; SMILES [1*]C(=O)SCCNC(=O)CCNC(=O)[C@H](O)C(C)(C)COP(=O)([O-])OP(=O)([O-])OC[C@H]1O[C@@H](n2cnc3c(N)ncnc32)[C@H](O)[C@@H]1OP(=O)([O-])[O-]
Right side:
- a 1-O-(1Z-alkenyl)-2-acyl-sn-glycero-3-phosphoethanolamine [1-(Z)-alk-1-enyl-2-acyl-sn-glycero-3-phosphoethanolamine zwitterion]: CHEBI:77290; formula C8H14NO7PR2, charge 0; SMILES */C=C\OC[C@H](COP(=O)([O-])OCC[NH3+])OC(*)=O
- CoA [coenzyme A(4−)]: CHEBI:57287; formula C21H32N7O16P3S, charge -4; SMILES CC(C)(COP(=O)([O-])OP(=O)([O-])OC[C@H]1O[C@@H](n2cnc3c(N)ncnc32)[C@H](O)[C@@H]1OP(=O)([O-])[O-])[C@@H](O)C(=O)NCCC(=O)NCCS
Reaction SMILES (left to right): */C=C\OC[C@@H](O)COP(=O)([O-])OCC[NH3+].[1*]C(=O)SCCNC(=O)CCNC(=O)[C@H](O)C(C)(C)COP(=O)([O-])OP(=O)([O-])OC[C@H]1O[C@@H](N2C=NC3=C2N=CN=C3N)[C@H](O)[C@@H]1OP(=O)([O-])[O-]>>*/C=C\OC[C@H](COP(=O)([O-])OCC[NH3+])OC(*)=O.CC(C)(COP(=O)([O-])OP(=O)([O-])OC[C@H]1O[C@@H](N2C=NC3=C2N=CN=C3N)[C@H](O)[C@@H]1OP(=O)([O-])[O-])[C@@H](O)C(=O)NCCC(=O)NCCS
Status: approved, chemically balanced.
Gene Ontology function: GO:0047166 1-alkenylglycerophosphoethanolamine O-acyltransferase activity
Cross-references: MetaCyc 2.3.1.121-RXN; KEGG R04413
General form of 7 reaction(s):
- a 1-O-(1Z-alkenyl)-sn-glycero-3-phosphoethanolamine + (9Z)-octadecenoyl-CoA = 1-O-(1Z)-alkenyl-2-(9Z)-octadecenoyl-sn-glycero-3-phosphoethanolamine + CoA (RHEA:37631)
- a 1-O-(1Z-alkenyl)-sn-glycero-3-phosphoethanolamine + (5Z,8Z,11Z,14Z)-eicosatetraenoyl-CoA = 1-O-(1Z)-alkenyl-2-(5Z,8Z,11Z,14Z)-eicosatetraenoyl-sn-glycero-3-phosphoethanolamine + CoA (RHEA:37635)
- a 1-O-(1Z-alkenyl)-sn-glycero-3-phosphoethanolamine + hexadecanoyl-CoA = 1-O-(1Z)-alkenyl-2-hexadecanoyl-sn-glycero-3-phosphoethanolamine + CoA (RHEA:37755)
- a 1-O-(1Z-alkenyl)-sn-glycero-3-phosphoethanolamine + octadecanoyl-CoA = 1-O-(1Z)-alkenyl-2-octadecanoyl-sn-glycero-3-phosphoethanolamine + CoA (RHEA:37759)
- a 1-O-(1Z-alkenyl)-sn-glycero-3-phosphoethanolamine + octanoyl-CoA = 1-O-(1Z)-alkenyl-2-octanoyl-sn-glycero-3-phosphoethanolamine + CoA (RHEA:37763)
- 1-(1Z-octadecenyl)-sn-glycero-3-phosphoethanolamine + (4Z,7Z,10Z,13Z,16Z,19Z)-docosahexaenoyl-CoA = 1-(1Z-octadecenyl)-2-(4Z,7Z,10Z,13Z,16Z,19Z-docosahexaenoyl)-sn-glycero-3-phosphoethanolamine + CoA (RHEA:87443)
- 1-(1Z-octadecenyl)-sn-glycero-3-phosphoethanolamine + (9Z)-octadecenoyl-CoA = 1-(1Z-octadecenyl)-2-(9Z-octadecenoyl)-sn-glycero-3-phosphoethanolamine + CoA (RHEA:87487)

Enzymes curated in Swiss-Prot (4 proteins, 4 organisms):
- Homo sapiens (Human): LPCAT4, Lysophospholipid acyltransferase LPCAT4 (Q643R3; physiological direction left-to-right; experimental; PMID:18458083)
- Mus musculus (Mouse): Lpcat4, Lysophospholipid acyltransferase LPCAT4 (Q6NVG1; physiological direction left-to-right; by similarity)
- Xenopus laevis (African clawed frog): lpcat4, Lysophospholipid acyltransferase LPCAT4 (Q6DCK1)
- Xenopus tropicalis (Western clawed frog) (Silurana tropicalis): lpcat4, Lysophospholipid acyltransferase LPCAT4 (Q28C60)

Literature: PMID:18156367, PMID:3651487, PMID:18287005, PMID:18458083
